ursodoxicoltaurine
Rattus norvegicus, Comparative Toxicogenomics Database, MeSH C031655

Ursodoxicoltaurine results in decreased expression of mRNA:
- A2m, Aadat, Abcb11, Acly, Acsl1, Actn1, Adh1c, Adk, Agt, Akr1c14, Akr1d1, Amy1, Apaf1, Apoa1, Aqp8, Arg1, As3mt, C4b, Ccn2, Ccnd1, Cdh17, Cdh2, Cited2, Cps1, Csad, Cth, Cyp1a2, Cyp27a1, Cyp2a2, Cyp2b3, Cyp2c12, Cyp2f4, Cyp4f1, Dpp4, Enpp1, Fads1, Fads3, Fah, Fmo3, Fn1, Ftcd, Gamt, Gckr, Glud1, Gsta5, Gstm3, Haao, Hadh, Hdhd2, Hpn, Hrg, Hsd11b1, Hsd17b6, Igf1, Kng2, Lgals5, Lgals9, Limk2, Lox, Maob, Masp2, Mx2, Nfia, Otc, Pah, Pdlim1, Pecr, Phyh, S100a6, Scd, Scp2, Serpind1, Sh3bp5, Slc22a8, Slc26a1, Slc27a2, Slc37a4, Slc38a3, Sult1a1, Sult1b1, Tagln, Tdo2, Tgfbi, Tgm2, Thrsp, Tm4sf4, Tmem37, Ugt2b, Uox, Upb1 (PMID 15885361)
- Bcl2l1 (PMID 12721362)
- Fas (PMID 14623915)

Ursodoxicoltaurine results in increased expression of mRNA:
- Aatf, Akr1b15, Arl1, Cebpd, Gstp1, Hbp1, Igfbp1, Lmbrd1, Mdm2, Nr1d2, Nup62, Rnf138, Rt1-ec2, Scarb2, Serp1, Slc6a9, Stmn1 (PMID 15885361)
- Bcl2 (PMID 12721362)
- E2f1 (PMID 15255934)
- Nr3c2 (PMID 15222754)

Ursodoxicoltaurine results in increased expression of protein:
- Abcb11, Abcc2, Abcc3, Slc10a2 (PMID 11672435)
- Bax, Bcl2 (PMID 15255934)
- Eif2ak3 (PMID 30696534)
- Nfkbia (PMID 12721362)

Ursodoxicoltaurine results in decreased expression of protein:
- E2f1, Rb1 (PMID 15255934)
- Bax (PMID 12721362)
- Ccnd1 (PMID 17431217)
- Hspa5 (PMID 30696534)

Ursodoxicoltaurine affects the expression of mRNA:
- Apaf1 (PMID 15885361)

Ursodoxicoltaurine affects the expression of protein:
- Apaf1 (PMID 15885361)

Ursodoxicoltaurine results in increased phosphorylation of protein:
- Bad (PMID 12721362)

Ursodoxicoltaurine results in decreased activity of protein:
- Casp3 (PMID 17436368)

Ursodoxicoltaurine binds to protein:
- Nr3c2 (PMID 16728529)

Ursodoxicoltaurine results in increased localization of protein:
- Nr3c2 (PMID 15222754)

Interactions in context:
- ursodoxicoltaurine results in increased expression of and results in increased activity of ABCB11 protein (PMID 12644037)
- ursodoxicoltaurine results in increased expression of and results in increased activity of ABCC2 protein (PMID 12644037)
- ursodoxicoltaurine inhibits the reaction [AGT protein promotes the reaction [SREBF1 protein binds to TGFB1 promoter]] (PMID 25398788)
- ursodoxicoltaurine inhibits the reaction [AGT protein results in increased expression of FN1 protein] (PMID 25398788)
- ursodoxicoltaurine inhibits the reaction [AGT protein results in increased expression of TGFB1 mRNA] (PMID 25398788)
- ursodoxicoltaurine inhibits the reaction [AGT protein results in increased phosphorylation of AKT1 protein] (PMID 25398788)
- ursodoxicoltaurine inhibits the reaction [AGT protein results in increased secretion of TGFB1 protein] (PMID 25398788)
- ursodoxicoltaurine results in increased phosphorylation of and results in increased activity of AKT1 protein (PMID 12721362)
- ursodoxicoltaurine affects the reaction [APP protein modified form affects the localization of NR3C2 protein] (PMID 16728529)
- ursodoxicoltaurine inhibits the reaction [APP protein modified form results in increased activity of CASP3 protein] (PMID 18368144)
- ursodoxicoltaurine inhibits the reaction [[APP protein modified form results in increased activity of CASP3 protein] which results in increased cleavage of MAPT protein] (PMID 18368144)
- ursodoxicoltaurine inhibits the reaction [Glucosamine results in increased expression of ATF6 mRNA] (PMID 20165829)
- ursodoxicoltaurine results in increased phosphorylation of and affects the localization of BAD protein (PMID 15190125)
- Wortmannin inhibits the reaction [ursodoxicoltaurine results in increased phosphorylation of and affects the localization of BAD protein] (PMID 15190125)
- ursodoxicoltaurine inhibits the reaction [3-nitropropionic acid affects the localization of BAX protein] (PMID 11080188)
- ursodoxicoltaurine inhibits the reaction [Glutamic Acid results in increased expression of BAX protein] (PMID 35028790)
- ursodoxicoltaurine inhibits the reaction [TP53 protein results in increased expression of BAX mRNA] (PMID 17881359)
- ursodoxicoltaurine inhibits the reaction [Glutamic Acid results in decreased expression of BCL2 protein] (PMID 35028790)
- ursodoxicoltaurine inhibits the reaction [shikonin inhibits the reaction [Glutamic Acid results in decreased expression of BCL2 protein]] (PMID 35028790)
- ursodoxicoltaurine promotes the reaction [Cisplatin results in increased expression of CALR mRNA] (PMID 33631298)
- ursodoxicoltaurine inhibits the reaction [Cisplatin results in increased cleavage of CASP12 protein] (PMID 33631298)
- ursodoxicoltaurine inhibits the reaction [Cisplatin results in increased expression of CASP12 mRNA] (PMID 33631298)
- ursodoxicoltaurine inhibits the reaction [Neurotoxins results in increased activity of CASP3 protein] (PMID 15190125)
- ursodoxicoltaurine inhibits the reaction [TGFB1 protein results in increased activity of CASP3 protein] (PMID 15222754)
- ursodoxicoltaurine inhibits the reaction [Deoxycholic Acid results in increased expression of CCND1 protein] (PMID 17431217)
- 1,2-bis(2-aminophenoxy)ethane N,N,N',N'-tetraacetic acid acetoxymethyl ester inhibits the reaction [ursodoxicoltaurine results in increased phosphorylation of and results in increased activity of CREB1 protein] (PMID 15861431)
- calphostin C inhibits the reaction [ursodoxicoltaurine results in increased phosphorylation of and results in increased activity of CREB1 protein] (PMID 15861431)
- KN 62 inhibits the reaction [ursodoxicoltaurine results in increased phosphorylation of and results in increased activity of CREB1 protein] (PMID 15861431)
- ursodoxicoltaurine results in increased phosphorylation of and results in increased activity of CREB1 protein (PMID 15861431)
- ursodoxicoltaurine inhibits the reaction [Cisplatin results in increased expression of DDIT3 mRNA] (PMID 33631298)
- ursodoxicoltaurine inhibits the reaction [Cisplatin results in increased expression of DDIT3 protein] (PMID 33631298)
- ursodoxicoltaurine inhibits the reaction [Ethanol results in increased expression of DDIT3 protein] (PMID 23544086)
- ursodoxicoltaurine inhibits the reaction [Tunicamycin results in increased expression of DDIT3 protein] (PMID 29027487)
- ursodoxicoltaurine affects the reaction [[Cadmium Chloride results in increased abundance of Cadmium] which results in increased expression of EIF2AK3 protein] (PMID 30696534)
- ursodoxicoltaurine inhibits the reaction [[Cadmium Chloride results in increased abundance of Cadmium] which results in increased expression of EIF2AK3 mRNA] (PMID 30696534)
- ursodoxicoltaurine inhibits the reaction [Glutamic Acid results in increased phosphorylation of EIF2AK3 protein] (PMID 35028790)
- ursodoxicoltaurine inhibits the reaction [Nicotine results in increased phosphorylation of EIF2AK3 protein] (PMID 26803847)
- ursodoxicoltaurine promotes the reaction [shikonin inhibits the reaction [Glutamic Acid results in increased phosphorylation of EIF2AK3 protein]] (PMID 35028790)
- ursodoxicoltaurine inhibits the reaction [Glutamic Acid results in increased phosphorylation of EIF2S1 protein] (PMID 35028790)
- ursodoxicoltaurine promotes the reaction [shikonin inhibits the reaction [Glutamic Acid results in increased phosphorylation of EIF2S1 protein]] (PMID 35028790)
- ursodoxicoltaurine inhibits the reaction [Ethanol results in decreased acetylation of FOXO1 protein] (PMID 23544086)
- ursodoxicoltaurine inhibits the reaction [Ethanol results in increased expression of G6PC1 mRNA] (PMID 23544086)
- ursodoxicoltaurine inhibits the reaction [Ethanol results in increased expression of G6PC1 protein] (PMID 23544086)
- ursodoxicoltaurine inhibits the reaction [Ethanol promotes the reaction [HDAC3 protein binds to HDAC4 protein binds to HDAC5 protein binds to HDAC7 protein]] (PMID 23544086)
- ursodoxicoltaurine inhibits the reaction [Ethanol results in increased expression of HDAC4 protein] (PMID 23544086)
- ursodoxicoltaurine inhibits the reaction [Ethanol results in increased expression of HDAC5 protein] (PMID 23544086)
- ursodoxicoltaurine inhibits the reaction [Ethanol results in increased expression of HDAC7 protein] (PMID 23544086)
- ursodoxicoltaurine inhibits the reaction [Nicotine results in increased expression of HSD11B1 mRNA] (PMID 26803847)
- ursodoxicoltaurine inhibits the reaction [[Cadmium Chloride results in increased abundance of Cadmium] which results in increased expression of HSPA5 mRNA] (PMID 30696534)
- ursodoxicoltaurine inhibits the reaction [[Cadmium Chloride results in increased abundance of Cadmium] which results in increased expression of HSPA5 protein] (PMID 30696534)
- ursodoxicoltaurine inhibits the reaction [Glucosamine results in increased expression of HSPA5 mRNA] (PMID 20165829)
- ursodoxicoltaurine inhibits the reaction [Tunicamycin results in increased expression of HSPA5 protein] (PMID 29027487)
- ursodoxicoltaurine inhibits the reaction [Glucosamine inhibits the reaction [INS1 results in increased uptake of Deoxyglucose]] (PMID 20165829)
- ursodoxicoltaurine inhibits the reaction [Glucosamine results in decreased expression of MEF2A mRNA] (PMID 20165829)
- ursodoxicoltaurine inhibits the reaction [Glucosamine results in decreased expression of MEF2A protein] (PMID 20165829)
- ursodoxicoltaurine affects the reaction [[Cadmium Chloride results in increased abundance of Cadmium] which results in increased expression of NFE2L2 protein] (PMID 30696534)
- ursodoxicoltaurine promotes the reaction [[Cadmium Chloride results in increased abundance of Cadmium] which results in increased expression of NFE2L2 mRNA] (PMID 30696534)
- [ursodoxicoltaurine co-treated with TGFB1 protein] results in increased localization of NR3C1 protein (PMID 15222754)
- [ursodoxicoltaurine binds to NR3C2 protein] which affects the localization of NR3C2 protein (PMID 16728529)
- [ursodoxicoltaurine co-treated with TGFB1 protein] results in increased localization of NR3C2 protein (PMID 15222754)
- ursodoxicoltaurine inhibits the reaction [TGFB1 protein results in decreased expression of NR3C2 mRNA] (PMID 15222754)
- ursodoxicoltaurine inhibits the reaction [TGFB1 protein results in decreased expression of NR3C2 protein] (PMID 15222754)
- ursodoxicoltaurine inhibits the reaction [Cisplatin results in increased expression of OS9 mRNA] (PMID 33631298)
- ursodoxicoltaurine inhibits the reaction [Ethanol results in decreased acetylation of PCK1 protein] (PMID 23544086)
- ursodoxicoltaurine inhibits the reaction [Ethanol results in increased expression of PCK1 mRNA] (PMID 23544086)
- ursodoxicoltaurine inhibits the reaction [Ethanol results in increased expression of PCK1 protein] (PMID 23544086)
- ursodoxicoltaurine inhibits the reaction [Glucosamine results in decreased expression of PPARGC1A mRNA] (PMID 20165829)
- ursodoxicoltaurine inhibits the reaction [Glucosamine results in decreased expression of PPARGC1A protein] (PMID 20165829)
- ursodoxicoltaurine inhibits the reaction [Ethanol results in increased expression of SIRT2 protein] (PMID 23544086)
- ursodoxicoltaurine inhibits the reaction [Glucosamine results in decreased expression of SLC2A4 mRNA] (PMID 20165829)
- ursodoxicoltaurine inhibits the reaction [Glucosamine results in decreased expression of SLC2A4 protein] (PMID 20165829)
- TP53 protein affects the susceptibility to ursodoxicoltaurine (PMID 17431217)
- ursodoxicoltaurine results in increased expression of and results in increased stability of TP53 protein (PMID 15255934)
- ursodoxicoltaurine inhibits the reaction [Cisplatin results in increased expression of UGGT1 mRNA] (PMID 33631298)
- ursodoxicoltaurine inhibits the reaction [Cisplatin results in increased expression of UGGT1 protein] (PMID 33631298)
- ursodoxicoltaurine inhibits the reaction [Glucosamine results in increased expression of XBP1 mRNA] (PMID 20165829)

Effects on cell and tissue processes:
- ursodoxicoltaurine inhibits the reaction [TGFB1 protein results in increased apoptotic DNA fragmentation], in Hepatocytes, Cells, Cultured (PMID 15222754)
- NR3C2 promotes the reaction [ursodoxicoltaurine inhibits the reaction [APP protein modified form results in increased apoptotic process]], in Cerebral Cortex, Neurons, Cells, Cultured (PMID 16728529)
- ursodoxicoltaurine affects the reaction [OS9 protein affects the reaction [Cisplatin results in increased apoptotic process]], in Hair Cells, Auditory, Outer (PMID 33631298)
- [[ursodoxicoltaurine binds to NR3C2 protein] which affects the localization of NR3C2 protein] inhibits the reaction [APP protein results in increased apoptotic process], in Cerebral Cortex, Neurons, Cells, Cultured (PMID 16728529)
- ursodoxicoltaurine inhibits the reaction [3-nitropropionic acid results in increased apoptotic process], in Neurons, Cell Line, Transformed (PMID 11080188)
- ursodoxicoltaurine inhibits the reaction [3-nitropropionic acid results in increased apoptotic process], in Corpus Striatum (PMID 11573988)
- ursodoxicoltaurine inhibits the reaction [APP protein modified form results in increased apoptotic process], in Cerebral Cortex, Neurons, Cells, Cultured (PMID 16728529, 18368144)
- ursodoxicoltaurine inhibits the reaction [Cisplatin results in increased apoptotic process], in Hair Cells, Auditory, Outer (PMID 33631298)
- ursodoxicoltaurine inhibits the reaction [Deoxycholic Acid results in increased apoptotic process], in Hepatocytes, Cells, Cultured (PMID 17431217)
- ursodoxicoltaurine inhibits the reaction [Glycochenodeoxycholic Acid results in increased apoptotic process], in Hepatocytes, Cells, Cultured (PMID 9537871)
- ursodoxicoltaurine inhibits the reaction [Neurotoxins results in increased apoptotic process], in Cerebellar Cortex, Neurons (PMID 15190125)
- ursodoxicoltaurine inhibits the reaction [temsirolimus results in increased apoptotic process], in Bile Ducts, Epithelial Cells, Cells, Cultured (PMID 15861431)
- ursodoxicoltaurine inhibits the reaction [TGFB1 protein results in increased apoptotic process], in Hepatocytes, Cells, Cultured (PMID 15222754)
- ursodoxicoltaurine inhibits the reaction [[TP53 protein results in increased apoptotic process] which results in increased expression of BAX mRNA], in Hepatocytes, Cells, Cultured (PMID 17881359)
- ursodoxicoltaurine results in decreased apoptotic process, in Corpus Striatum, Neurons, Cells, Cultured (PMID 12075985)
- ursodoxicoltaurine results in decreased apoptotic process, in Corpus Striatum (PMID 12721362)
- ursodoxicoltaurine results in decreased apoptotic process, in Myocardium (PMID 17436368)
- [ursodoxicoltaurine results in increased phosphorylation of and results in increased activity of CREB1 protein] inhibits the reaction [temsirolimus results in increased apoptotic process], in Bile Ducts, Epithelial Cells, Cells, Cultured (PMID 15861431)
- Wortmannin inhibits the reaction [ursodoxicoltaurine inhibits the reaction [Neurotoxins results in increased apoptotic process]], in Cerebellar Cortex, Neurons (PMID 15190125)
- [Isoniazid results in increased bile acid metabolic process] which results in increased abundance of ursodoxicoltaurine, in Liver (PMID 32673658)
- [Troglitazone results in decreased bile acid secretion] which results in increased abundance of ursodoxicoltaurine, in Serum (PMID 29146462)
- [ursodoxicoltaurine results in increased calcium-mediated signaling] which results in increased phosphorylation of and results in increased activity of CREB1 protein, in Bile Ducts, Epithelial Cells, Cells, Cultured (PMID 15861431)
- [ursodoxicoltaurine results in increased phosphorylation of and results in increased activity of AKT1 protein] which results in decreased cell death, in Corpus Striatum (PMID 12721362)
- ursodoxicoltaurine inhibits the reaction [Tunicamycin results in increased inflammatory response], in Liver (PMID 29027487)
- [Sodium Fluoride affects metabolic process] which results in decreased abundance of ursodoxicoltaurine, in Serum (PMID 34089294)
- ursodoxicoltaurine inhibits the reaction [Tunicamycin results in increased necrotic cell death], in Liver (PMID 29027487)
- ursodoxicoltaurine results in increased negative regulation of response to endoplasmic reticulum stress, in Cerebral Cortex, Neurons (PMID 35028790)
- ursodoxicoltaurine inhibits the reaction [Tunicamycin results in increased phospholipase A2 activity], in Liver (PMID 29027487)
- ursodoxicoltaurine inhibits the reaction [Tunicamycin results in increased prostaglandin-endoperoxide synthase activity], in Liver (PMID 29027487)
- ursodoxicoltaurine inhibits the reaction [[Tunicamycin affects prostaglandin metabolic process] which results in increased abundance of Dinoprostone], in Liver (PMID 29027487)
- ursodoxicoltaurine inhibits the reaction [Cisplatin results in decreased protein ubiquitination], in Cochlea (PMID 33631298)
- [Thioacetamide affects regulation of bile acid metabolic process] which results in increased abundance of ursodoxicoltaurine, in Liver (PMID 26222700)
- [Thioacetamide affects regulation of bile acid metabolic process] which results in increased abundance of ursodoxicoltaurine, in Serum (PMID 26222700)
- ursodoxicoltaurine inhibits the reaction [3-nitropropionic acid results in decreased regulation of mitochondrial membrane potential], in Neurons, Cell Line, Transformed (PMID 11080188)
- ursodoxicoltaurine inhibits the reaction [Cisplatin results in decreased response to auditory stimulus], in Ear (PMID 33631298)
- [Indomethacin affects steroid metabolic process] which results in increased abundance of ursodoxicoltaurine, in Kidney (PMID 36868495)
- ursodoxicoltaurine inhibits the reaction [Ethanol results in increased superoxide anion generation], in Liver (PMID 23544086)
- ursodoxicoltaurine inhibits the reaction [[Tunicamycin affects unsaturated fatty acid biosynthetic process] which results in decreased abundance of 8,11,14-Eicosatrienoic Acid], in Liver (PMID 29027487)
- ursodoxicoltaurine inhibits the reaction [[Tunicamycin affects unsaturated fatty acid biosynthetic process] which results in decreased abundance of Arachidonic Acid], in Liver (PMID 29027487)
- ursodoxicoltaurine inhibits the reaction [[Tunicamycin affects unsaturated fatty acid biosynthetic process] which results in decreased abundance of Docosahexaenoic Acids], in Liver (PMID 29027487)
- ursodoxicoltaurine inhibits the reaction [[Tunicamycin affects unsaturated fatty acid biosynthetic process] which results in decreased abundance of Eicosapentaenoic Acid], in Liver (PMID 29027487)
